Automatic matches of the figure's words to Homo sapiens gene names (unchecked): SYTL2, GNA13, GNA12, PLCB3, PLCB4, PLCG1, PLCB1, PLCE1, PLCD4, PLCD3, PLCB2, PLCD1, PLCG2, PLCZ1, RHOA, ROCK2, ROCK1, KRIT1

Caption: Scheme of the signaling pathway of S1P-elicted potentiation of α1-adrenergic vasoconstriction. Vasoconstriction induced by α1-adrenoreceptor activation is mediated exclusively by Gq/11signaling, which provokes intracellular Ca2+-release through PLC-derived IP3 production and consequent activation of myosin light chain kinase (MLCK) leading to activation of the cross-bridge cycle []. Meanwhile, S1P activates S1P2 receptors and the associated signaling pathway, involving G12/13 proteins, RhoA, and ROCK. In turn, ROCK inhibits myosin light chain phosphatase (MLCP), resulting in the retention of the phosphorylated state of myosin, which maintains the active cross-bridge cycle and allows for the development of sustained vasoconstriction. Signaling molecules identified in our previous [] and present studies are highlighted.
Paper: Sphingosine-1-Phosphate Enhances α1-Adrenergic Vasoconstriction via S1P2–G12/13–ROCK Mediated Signaling. Cecília R. Panta, et al. Int J Mol Sci. 2019 Dec;20(24):6361. PMC6941080, F8
Pathway figure: Scheme of the signaling pathway of S1P-elicted potentiation of A1-adrenergic vasoconstriction
